Relations of Homo sapiens TWIST2 in Comparative Toxicogenomics Database, through Pathway Commons
Gene-to-gene relations here were derived automatically, often by joining two papers through a shared chemical. They need not mean that one gene acts on the other.

TWIST2 has its expression controlled by EREG [PMID 34036453]; INS [PMID 28628672]; NFE2L2 [PMID 35124418]; NOG [PMID 27188386]; TGFB1 [PMID 30165855].
TWIST2 is affected by 17beta-estradiol [PMID 30165855]; 2,3,7,8-tetrachlorodibenzodioxine [PMID 21998131, 33387578]; 3,3',4,4'-tetrachlorobiphenyl [PMID 20638727]; 3-Nitrobenzanthrone [PMID 34036453]; 3-isobutyl-1-methyl-7H-xanthine [PMID 28628672]; Aflatoxin B2 alpha [PMID 30157460]; CGP 52608 [PMID 28238834]; arsenite(3-) [PMID 35124418]; benzene [PMID 33064461]; benzo[a]pyrene [PMID 27901495]; benzo[a]pyrene diol epoxide I [PMID 20382639]; bisphenol A [PMID 28628672, 31601247]; bisphenol F [PMID 28628672, 31601247]; cisplatin [PMID 19561079]; dexamethasone [PMID 28628672]; dorsomorphin [PMID 27188386]; doxorubicin [PMID 29803840]; fulvestrant [PMID 31601247]; indometacin [PMID 28628672]; mercury dibromide [PMID 26272509, 27188386]; p-chloromercuribenzoic acid [PMID 26272509, 27188386]; phenylmercury acetate [PMID 26272509, 27188386]; valproic acid [PMID 28001369].
TWIST2 is in a complex with RORA.